Pathway figure: Metabolism of oxyfluorfen by actinobacteria Micrococcus sp. F3Y
Paper: Metabolism of oxyfluorfen by actinobacteria Micrococcus sp. F3Y. Li Yao, et al. Front Microbiol. 2025;16(NA). PMC12098357, F4

Caption: Proposed metabolic pathway of oxyfluorfen degradation by strain F3Y
